Reaction: H(+) (MNXM1) + naphthalene-1,3,6,8-tetrol (MNXM3320) + NADPH (MNXM738702) = Scytalone (MNXM2281) + NADP(+) (MNXM5)
Mass and charge balanced.
Compounds:
- H(+) (MNXM1; mnx:PROTON), H, charge 1, SMILES [H+]
- naphthalene-1,3,6,8-tetrol (MNXM3320; chebi:18365), C10H8O4, charge 0, SMILES OC1=CC2=CC(O)=CC(O)=C2C(O)=C1
- NADPH (MNXM738702; chebi:57783), C21H26N7O17P3, charge -4, SMILES NC(=O)C1=CN([C@@H]2O[C@H](COP(=O)([O-])OP(=O)([O-])OC[C@H]3O[C@@H](N4C=NC5=C4N=CN=C5N)[C@H](OP(=O)([O-])[O-])[C@@H]3O)[C@@H](O)[C@H]2O)C=CC1
- Scytalone (MNXM2281; keggC:C00779), C10H10O4, charge 0, SMILES O=C1C[C@@H](O)CC2=CC(O)=CC(O)=C12
- NADP(+) (MNXM5; chebi:58349), C21H25N7O17P3, charge -3, SMILES NC(=O)C1=CC=C[N+]([C@@H]2O[C@H](COP(=O)([O-])OP(=O)([O-])OC[C@H]3O[C@@H](N4C=NC5=C4N=CN=C5N)[C@H](OP(=O)([O-])[O-])[C@@H]3O)[C@@H](O)[C@H]2O)=C1

The same reaction in each source database:
- KEGG: Scytalone + NADP+ <=> 1,3,6,8-Naphthalenetetrol + NADPH + H+
- MetaCyc: NADP+ + scytalone = H+ + NADPH + 1,3,6,8-naphthalenetetrol
- Rhea: scytalone + NADP(+) = naphthalene-1,3,6,8-tetrol + NADPH + H(+)
- ModelSEED: NADP + Scytalone = NADPH + H+ + 1,3,6,8-Naphthalenetetrol

Names: scytalone:NADP+ delta5-oxidoreductase; R02906; T4HN reductase; tetrahydroxynaphthalene reductase
EC numbers: 1.1.1.252 (tetrahydroxynaphthalene reductase)
Source identifiers: KEGG R02906, MetaCyc 1.1.1.252-RXN, Rhea 21908, ModelSEED rxn02079
MetaNetX MNXR107817
